Target: TLN1+VCL
Organism: Homo sapiens
Identifier: complex of P18206_Q9Y490

Regulation collected from pathway and interaction resources:
Signalling regulators without a cited paper, each activates TLN1+VCL: PTK2+PXN [KEGG-MEDICUS]

Intercellular roles and location: ecm, intracellular, intracellular intercellular related, ligand